Target: DMRTA1
Organism: Homo sapiens
Identifier: Q5VZB9
Protein name: Doublesex- and mab-3-related transcription factor A1

Regulation collected from pathway and interaction resources:
- PAX6 (Paired box protein Pax-6) induces transcription of DMRTA1 [Pavlidis2021; PMID 26138486]

Intercellular roles and location: intracellular